# TGF-beta-receptor-Strap complex

Organism: Mus musculus
Source: CORUM
Cell line: COS cells
Purification: anti tag coimmunoprecipitation
Reference: PMID 9856985

Subunits (3):
- Tgfbr1 (transforming growth factor, beta receptor I): TGF-beta receptor type-1
- Strap (serine/threonine kinase receptor associated protein): Serine-threonine kinase receptor-associated protein
- Tgfbr2 (transforming growth factor, beta receptor II): TGF-beta receptor type-2

Functions: transforming growth factor beta receptor signaling pathway; cytoplasm
